Curated chemical-gene interactions, Comparative Toxicogenomics Database
Organism: Rattus norvegicus

The compound results in increased phosphorylation of protein:
- Bad, Map3k5, Mapk1, Mapk3 (PMID 17293559)

The compound binds to protein:
- Adora1 (PMID 10413299)

The compound results in increased expression of protein:
- Bcl2l1 (PMID 17293559)

Interactions in context:
- [1,3-dipropyl-8-cyclopentylxanthine binds to and results in decreased activity of ADORA1 protein] which results in decreased susceptibility to the compound (PMID 11311893)
- the compound binds to and results in increased activity of ADORA1 protein (PMID 11311893)
- [the compound binds to and results in increased activity of ADORA1 protein] which results in decreased susceptibility to Pilocarpine (PMID 11311893)
- Cadmium Chloride inhibits the reaction [the compound binds to ADORA1 protein] (PMID 10413299)
- Cadmium Chloride promotes the reaction [Dithionitrobenzoic Acid inhibits the reaction [the compound binds to ADORA1 protein]] (PMID 10413299)
- Cysteine inhibits the reaction [Cadmium Chloride inhibits the reaction [the compound binds to ADORA1 protein]] (PMID 10413299)
- Diethyl Pyrocarbonate inhibits the reaction [the compound binds to ADORA1 protein] (PMID 10413299)
- Dithionitrobenzoic Acid inhibits the reaction [the compound binds to ADORA1 protein] (PMID 10413299)
- Dithionitrobenzoic Acid promotes the reaction [Cadmium Chloride inhibits the reaction [the compound binds to ADORA1 protein]] (PMID 10413299)
- [Dithiothreitol co-treated with Cadmium Chloride] inhibits the reaction [the compound binds to ADORA1 protein] (PMID 10413299)
- [Dithiothreitol co-treated with Dithionitrobenzoic Acid] inhibits the reaction [the compound binds to ADORA1 protein] (PMID 10413299)
- Dithiothreitol inhibits the reaction [Cadmium Chloride inhibits the reaction [the compound binds to ADORA1 protein]] (PMID 10413299)
- Dithiothreitol inhibits the reaction [Dithionitrobenzoic Acid inhibits the reaction [the compound binds to ADORA1 protein]] (PMID 10413299)
- 2-(4-morpholinyl)-8-phenyl-4H-1-benzopyran-4-one inhibits the reaction [the compound results in increased phosphorylation of BAD protein] (PMID 17293559)
- U 0126 inhibits the reaction [the compound results in increased phosphorylation of BAD protein] (PMID 17293559)
- 2-(4-morpholinyl)-8-phenyl-4H-1-benzopyran-4-one inhibits the reaction [the compound results in increased expression of BCL2L1 protein] (PMID 17293559)
- 2-(4-morpholinyl)-8-phenyl-4H-1-benzopyran-4-one inhibits the reaction [the compound inhibits the reaction [[Oxygen deficiency co-treated with Glucose deficiency] results in increased activity of CASP3 protein]] (PMID 17293559)
- the compound inhibits the reaction [[Oxygen deficiency co-treated with Glucose deficiency] results in increased activity of CASP3 protein] (PMID 17293559)
- U 0126 inhibits the reaction [the compound inhibits the reaction [[Oxygen deficiency co-treated with Glucose deficiency] results in increased activity of CASP3 protein]] (PMID 17293559)
- 1,3-dipropyl-8-cyclopentylxanthine inhibits the reaction [the compound results in increased phosphorylation of MAPK1 protein] (PMID 17293559)
- 2-(4-morpholinyl)-8-phenyl-4H-1-benzopyran-4-one inhibits the reaction [the compound results in increased phosphorylation of MAPK1 protein] (PMID 17293559)
- Pertussis Toxin inhibits the reaction [the compound results in increased phosphorylation of MAPK1 protein] (PMID 17293559)
- U 0126 inhibits the reaction [the compound results in increased phosphorylation of MAPK1 protein] (PMID 17293559)
- 1,3-dipropyl-8-cyclopentylxanthine inhibits the reaction [the compound results in increased phosphorylation of MAPK3 protein] (PMID 17293559)
- 2-(4-morpholinyl)-8-phenyl-4H-1-benzopyran-4-one inhibits the reaction [the compound results in increased phosphorylation of MAPK3 protein] (PMID 17293559)
- Pertussis Toxin inhibits the reaction [the compound results in increased phosphorylation of MAPK3 protein] (PMID 17293559)
- U 0126 inhibits the reaction [the compound results in increased phosphorylation of MAPK3 protein] (PMID 17293559)

Effects on cell and tissue processes:
- 1,3-dipropyl-8-cyclopentylxanthine inhibits the reaction [the compound inhibits the reaction [[Oxygen deficiency co-treated with Glucose deficiency] results in increased positive regulation of apoptotic process]], in Astrocytes, Cells, Cultured (PMID 17293559)
- 2-(4-morpholinyl)-8-phenyl-4H-1-benzopyran-4-one inhibits the reaction [the compound inhibits the reaction [[Oxygen deficiency co-treated with Glucose deficiency] results in increased positive regulation of apoptotic process]], in Astrocytes, Cells, Cultured (PMID 17293559)
- the compound inhibits the reaction [[Oxygen deficiency co-treated with Glucose deficiency] results in increased positive regulation of apoptotic process], in Astrocytes, Cells, Cultured (PMID 17293559)
- Pertussis Toxin inhibits the reaction [the compound inhibits the reaction [[Oxygen deficiency co-treated with Glucose deficiency] results in increased positive regulation of apoptotic process]], in Astrocytes, Cells, Cultured (PMID 17293559)
- U 0126 inhibits the reaction [the compound inhibits the reaction [[Oxygen deficiency co-treated with Glucose deficiency] results in increased positive regulation of apoptotic process]], in Astrocytes, Cells, Cultured (PMID 17293559)
- 20-hydroxyeicosa-6(Z),15(Z)-dienoic acid inhibits the reaction [the compound results in increased positive regulation of vasoconstriction], in Kidney Glomerulus, Arterioles (PMID 25007877)
- the compound results in increased positive regulation of vasoconstriction, in Kidney Glomerulus, Arterioles (PMID 25007877)

Compound: 2-chloro-N(6)cyclopentyladenosine (MeSH C058394)
